Reaction class: C1b-C1c:*-C1c:C1d+O1a-C5a+O1a; C1c-C1c:C1d+*-*+C1c:C1b+O1a-C1b+O1a; C1d-C5a:C1c-*:C1a+C1b+O1a-C1a+C1c+O5a
KEGG reaction class RC01452 (atom-type changes at the reaction centre, the different atoms and the matched atoms)

Substrate-product pairs
2-C-Methyl-D-erythritol 4-phosphate / 1-Deoxy-D-xylulose 5-phosphate

Reactions
2-C-Methyl-D-erythritol 4-phosphate + NADP+ <=> 1-Deoxy-D-xylulose 5-phosphate + NADPH + H+ (R05688)

Pathways
Terpenoid backbone biosynthesis (rn00900)
Metabolic pathways (rn01100)
Biosynthesis of secondary metabolites (rn01110)

Orthologs
1-deoxy-D-xylulose-5-phosphate reductoisomerase [EC:1.1.1.267] (K00099)
